MNXR136791: reaction in the MetaNetX namespace

Reaction: H2 (MNXM1108018) + 2 H(+) (MNXM1) + 2 Cinchoninone (MNXM2991) + NADPH (MNXM738702) = Cinchonidine (MNXM1371770) + Cinchonine (MNXM1371772) + NADP(+) (MNXM5)
Mass and charge balanced.

The same reaction in each source database:
- ModelSEED rxn12136: NADPH + H+ + H2 + 2 Cinchoninone = NADP + Cinchonine + Cinchonidine
